Protein traI (traI, ECOK12F104, UniProt P14565); also called DNA helicase I

Organism: Escherichia coli K-12 MG1655
EC: 5.6.2.-, 5.6.2.3
Location: Cytoplasmic
General function: Replication, recombination and repair
Specific function: TraI has been identified as DNA helicase I and it also has an additional activity of site-specific nicking at oriT. DNA helicase I is a potent DNA-dependent ATPase

Metabolites:
Adenosine triphosphate; ADP; Inorganic phosphate; Water

Gene Ontology:
Function: adenyl nucleotide binding; adenyl ribonucleotide binding; ATP binding; binding; catalytic activity; DNA binding; DNA helicase activity; helicase activity; hydrolase activity; hydrolase activity, acting on acid anhydrides; hydrolase activity, acting on acid anhydrides, in phosphorus-containing anhydrides; nucleic acid binding; nucleoside binding; nucleoside-triphosphatase activity; purine nucleoside binding; pyrophosphatase activity
Process: conjugation; multi-organism process

References:
PMID 2163400, PMID 7915817, PMID 2680768, PMID 8736534, PMID 2164585